Tmod3: innate immunity interactions
Curated in InnateDB. Organism: Mus musculus.

- Cd40 interacts with Tmod3 (physical association). anti bait coimmunoprecipitation, T cell, spleen, PMID 22685601